4-cresol
Oryctolagus cuniculus, Comparative Toxicogenomics Database, MeSH C032538

4-cresol results in decreased activity of protein:
- PTGS1 (PMID 15664436)
